Type: protein
Organism: Homo sapiens

Curated causal relations that act on it:
AURKB (Aurora kinase B) down-regulates [this protein] by phosphorylation at Ser139 (SRKILRKsPHLEKFH).
  Evidence (PMID 17215513; Homo sapiens): Aurora-b phosphorylated [this protein] at ser139. Aurora-b-phosphorylation and the phosphorylation-mimic mutation (s139e) suppressed methyltransferase activities of [this protein].

Regulated entity: NSUN2
Identifier: Q08J23
Protein name: RNA cytosine C(5)-methyltransferase NSUN2